EC 2.1.1.384: [methyl-Co(III) methoxylated-aromatic-compound-specific corrinoid protein]--tetrahydromethanopterin methyltransferase

Class: Transferases (EC 2.-.-.-) > Transferring one-carbon groups (EC 2.1.-.-) > Methyltransferases (EC 2.1.1.-)
Reaction catalysed:
- 5,6,7,8-tetrahydromethanopterin + methyl-Co(III)-[methoxylated-aromatic-compound-specific corrinoid protein] = 5-methyl-5,6,7,8-tetrahydromethanopterin + Co(I)-[methoxylated-aromatic-compound-specific corrinoid protein] + H(+)
Rhea reactions: 5,6,7,8-tetrahydromethanopterin + methyl-Co(III)-[methoxylated-aromatic-compound-specific corrinoid protein] = 5-methyl-5,6,7,8-tetrahydromethanopterin + Co(I)-[methoxylated-aromatic-compound-specific corrinoid protein] + H(+) (RHEA:75867)
Comments:
- The enzyme has been characterized from several archaeal species.
- In the methanogenic archaeon Methermicoccus shengliensis the enzyme participates in methanogenesis from methoxylated aromatic compounds, while in the non-methanogenic Archaeoglobus fulgidus it participates in methoxydotrophic growth.
- The enzyme catalyzes the transfer of a methyl group bound to the cobalt cofactor of a dedicated corrinoid protein (MtoC) to tetrahydromethanopterin or tetrahydrosarcinapterin. cf. EC 2.1.1.385.
